Enzyme: Prkce
Species: Mus musculus
Database: iPTMnet
Note: the organism is that of the substrates

Substrates (phosphorylation sites) (2):
- Prkce (protein kinase C, epsilon): S368 (UniProt); S729 (UniProt); PMID 18237277, 17611075
- Shc1 (src homology 2 domain-containing transforming protein C1): S139 (SIGNOR); PMID 12052829
